laquinimod
Rattus norvegicus, Comparative Toxicogenomics Database, MeSH C476223

Laquinimod analog results in increased expression of mRNA:
- Ahrr, Cyp1a1, Cyp1a2, Cyp1b1, Nqo1 (PMID 28433708)

Laquinimod metabolite results in increased expression of mRNA:
- Cyp1a1, Cyp1b1 (PMID 32668270)

Laquinimod analog binds to protein:
- Ahr (PMID 29908305)

Laquinimod analog results in increased activity of protein:
- Ahr (PMID 28433708)

Laquinimod analog results in increased expression of protein:
- Cyp1a1 (PMID 29908305)

Laquinimod metabolite results in increased expression of protein:
- Cyp1a1 (PMID 28433708)

Interactions in context:
- 2-methyl-2H-pyrazole-3-carboxylic acid (2-methyl-4-o-tolylazophenyl)amide inhibits the reaction [laquinimod analog results in increased expression of CYP1A1 protein] (PMID 29908305)

Effects on cell and tissue processes:
- laquinimod analog results in increased negative regulation of cellular metabolic process, in Liver, Hepatocytes, Cell Line, Tumor (PMID 29908305)
- laquinimod analog results in decreased positive regulation of hemopoiesis, in Liver (PMID 28433708)
- laquinimod analog results in decreased positive regulation of multicellular organism growth (PMID 28433708)
- laquinimod analog results in decreased positive regulation of organ growth, in Thymus Gland (PMID 28433708)
- laquinimod analog affects retinoid metabolic process, in Liver (PMID 28433708)
- laquinimod analog affects retinoid metabolic process, in Serum (PMID 28433708)
- laquinimod analog affects retinoid metabolic process, in Kidney (PMID 28433708)
- [laquinimod analog affects retinoid metabolic process] which results in decreased abundance of 4-hydroxyretinoic acid, in Liver (PMID 28433708)
- [laquinimod analog affects retinoid metabolic process] which results in decreased abundance of 9-cis-4-oxo-13,14-dihydro-retinoic acid, in Liver (PMID 28433708)
- [laquinimod analog affects retinoid metabolic process] which results in decreased abundance of 9-cis-4-oxo-13,14-dihydro-retinoic acid, in Serum (PMID 28433708)
- [laquinimod analog affects retinoid metabolic process] which results in decreased abundance of Isotretinoin, in Serum (PMID 28433708)
- [laquinimod analog affects retinoid metabolic process] which results in decreased abundance of retinol palmitate, in Liver (PMID 28433708)
- [laquinimod analog affects retinoid metabolic process] which results in decreased abundance of retinol palmitate, in Serum (PMID 28433708)
- [laquinimod analog affects retinoid metabolic process] which results in increased abundance of retinol palmitate, in Kidney (PMID 28433708)
- [laquinimod analog affects retinoid metabolic process] which results in increased abundance of Tretinoin, in Liver (PMID 28433708)
- [laquinimod analog affects retinoid metabolic process] which results in increased abundance of Tretinoin, in Kidney (PMID 28433708)
- [laquinimod analog affects retinoid metabolic process] which results in increased abundance of Vitamin A, in Serum (PMID 28433708)
- [laquinimod analog affects retinoid metabolic process] which results in increased abundance of Vitamin A, in Kidney (PMID 28433708)
- laquinimod analog results in decreased triglyceride homeostasis, in Serum (PMID 28433708)
- [laquinimod analog results in decreased triglyceride homeostasis] which results in decreased abundance of Triglycerides, in Serum (PMID 28433708)
